Organism: Bacillus cereus (strain ATCC 14579 / DSM 31 / CCUG 7414 / JCM 2152 / NBRC 15305 / NCIMB 9373 / NCTC 2599 / NRRL B-3711)

Sub-pathway: (S)-lactate from pyruvate
Step 1 of 1: L-lactate dehydrogenase 1, gene ldh1 (BC_1924), UniProt Q81EP4, EC 1.1.1.27
  (S)-lactate + NAD(+) = pyruvate + NADH + H(+) [RHEA:23444]
  Regulation: Allosterically activated by fructose 1,6-bisphosphate (FBP).
  Location: Cytoplasm
  Function: Catalyzes the conversion of lactate to pyruvate.
  Evidence for the pathway: by sequence model
Step 1 of 1: L-lactate dehydrogenase 2, gene ldh2 (BC_4870), UniProt Q816G3, EC 1.1.1.27
  (S)-lactate + NAD(+) = pyruvate + NADH + H(+) [RHEA:23444]
  Regulation: Allosterically activated by fructose 1,6-bisphosphate (FBP).
  Location: Cytoplasm
  Evidence for the pathway: by sequence model
Step 1 of 1: L-lactate dehydrogenase 3, gene ldh3 (BC_4996), UniProt Q815X8, EC 1.1.1.27
  (S)-lactate + NAD(+) = pyruvate + NADH + H(+) [RHEA:23444]
  Regulation: Allosterically activated by fructose 1,6-bisphosphate (FBP).
  Location: Cytoplasm
  Evidence for the pathway: by sequence model

Pathway: pyruvate fermentation to lactate (fermentation) in Bacillus cereus (strain ATCC 14579 / DSM 31 / CCUG 7414 / JCM 2152 / NBRC 15305 / NCIMB 9373 / NCTC 2599 / NRRL B-3711).
